Organism: Mus musculus
Source: TRRUST v2
Content: regulatory links found by sentence-based text mining and checked by hand

Activated targets (5):
- Pde6a (phosphodiesterase 6A, cGMP-specific, rod, alpha): PMID 15001570
- Nr2e3 (nuclear receptor subfamily 2, group E, member 3): PMID 18294621
- Kcnv2 (potassium channel, subfamily V, member 2): PMID 24664678
- Mef2c (myocyte enhancer factor 2C): PMID 21715356
- Prph2 (peripherin 2): PMID 20447394

Repressed targets (2):
- Rbp3 (retinol binding protein 3, interstitial): PMID 15277472
- Rho (rhodopsin): PMID 15277472, 12566383

Targets, direction not stated (3):
- Pde6b (phosphodiesterase 6B, cGMP, rod receptor, beta polypeptide): PMID 12566383
- Ppp2r5c (protein phosphatase 2, regulatory subunit B', gamma): PMID 21078119
- Sag (S-antigen, retina and pineal gland (arrestin)): PMID 10336455

Transcription factor: Nrl (neural retina leucine zipper gene)
